RDL2 (SGD:S000005812)
Organism: Saccharomyces cerevisiae S288C
Type: Gene Ontology causal activity model

Annotated activities:
- RDL2 has thiosulfate-cyanide sulfurtransferase activity [direct assay: PMID 19864628]
Other statements:
- RDL2 (located in mitochondrion) [high throughput direct assay: PMID 24769239]